MNXR145888: reaction in the MetaNetX namespace

Reaction: PMF (MNXM01) [side 1] + 2-phenylacetate (MNXM737265) [side 1] = PMF (MNXM01) [side 2] + 2-phenylacetate (MNXM737265) [side 2]
Mass and charge balanced. Transport between compartments.
Compounds:
- PMF (MNXM01; mnx:PMF), H, charge 1, SMILES [H+]
- 2-phenylacetate (MNXM737265; chebi:18401), C8H7O2, charge -1, SMILES O=C([O-])CC1=CC=CC=C1

The same reaction in each source database:
- BiGG PACt2r: H+ [cytosol] + Phenylacetic acid [cytosol] = H+ [extracellular] + Phenylacetic acid [extracellular]
- VMH PACt2r: h [extracellular] + phenylacetate [extracellular] => h [cytosol] + phenylacetate [cytosol]
- VMH PACt2rpp: h [periplasm] + phenylacetate [periplasm] => h [cytosol] + phenylacetate [cytosol]
